PKLR (Homo sapiens): relations recorded in Comparative Toxicogenomics Database
Pathway Commons computed the links between genes from records about chemicals. Many just mean that two genes share a chemical or a treatment in the cited papers.

PKLR has its expression controlled by PPARA [PMID 19710929]; TNF [PMID 30547786].
PKLR is affected by 17beta-estradiol [PMID 20106945, 30248606]; 2,3,7,8-tetrachlorodibenzodioxine [PMID 20106945, 21215274, 21724226, 22298810, 25975270, 26159488 and 3 more]; 4,4'-sulfonyldiphenol [PMID 30145421, 31121516]; Aluminum [PMID 16979867]; Arsenic [PMID 25304211]; Glucose [PMID 2824512, 8144600, 16644726, 16790840, 17786952, 27226639 and 1 more]; Lasiocarpine [PMID 32234424]; N-Nitrosopyrrolidine [PMID 32234424]; Nicotine [PMID 28065790]; O-methyleugenol [PMID 32234424]; Resveratrol [PMID 23557933]; Rosiglitazone [PMID 25572481]; S-(1,2-dichlorovinyl)-L-cysteine [PMID 35811015]; aflatoxin B1 [PMID 19770486, 20106945, 21641981, 27153756]; amphotericin B [PMID 28534445]; atrazine [PMID 25275270]; benzo[a]pyrene [PMID 19770486, 20106945, 21715664, 27901495, 32234424]; bisphenol A [PMID 33376534]; bosentan [PMID 29761207]; cyclosporin A [PMID 19224547, 20106945, 23830897, 25064622]; endosulfan [PMID 26159488, 29391264, 31520823]; fenofibrate [PMID 25572481]; flavouring agent [PMID 28065790]; glycerol [PMID 28065790]; hexadecanoic acid [PMID 30547786].
PKLR is affected by isotretinoin [PMID 20436886]; nickel atom [PMID 24768652]; octadecanoic acid [PMID 26739624]; oleic acid [PMID 30547786]; paracetamol [PMID 17202762, 17522070, 22230336, 25064622, 26690555, 29067470]; perfluorononanoic acid [PMID 32588087]; perfluorooctane-1-sulfonic acid [PMID 19162173, 21723365, 32588087]; perfluorooctanoic acid [PMID 19162173, 20118188, 21723365, 23626681, 28511854, 32588087]; pirinixic acid [PMID 19710929]; propane-1,2-diol [PMID 28065790]; rifampicin [PMID 24552687]; sodium arsenite [PMID 17879257, 23648393, 29301061, 35314868, 37682722]; troglitazone [PMID 25572481]; urethane [PMID 28818685]; valproic acid [PMID 19224547, 25064622, 29154799, 29501571].